Post-chaperonin tubulin folding pathway
Signed pathway graph from Reactome. Organism: Homo sapiens.
Genes (5): TBCA, TBCB, TBCC, TBCD, TBCE

Cofactor B:GTP-alpha tubulin is a complex of TBCB, tubulin-GTP folding intermediate
Cofactor B:GTP-alpha tubulin activates or gives rise to (+) Cofactor E:GTP-alpha tubulin folding; TBCB
TBCD is released or formed from beta-tubulin:GTP:Cofactor D:alpha-tubulin:GTP:Cofactor E : Cofactor C
TBCD activates or gives rise to (+) TBCA; Cofactor D:GTP:beta tubulin
TBCE is released or formed from beta-tubulin:GTP:Cofactor D:alpha-tubulin:GTP:Cofactor E : Cofactor C
TBCE activates or gives rise to (+) Cofactor E:GTP-alpha tubulin folding; TBCB
Cofactor E:GTP-alpha tubulin folding is a complex of tubulin-GTP folding intermediate, TBCE
cofactor A:GTP:beta-tubulin folding intermediate is a complex of TBCA, GTP:beta-tubulin folding intermediate
cofactor A:GTP:beta-tubulin folding intermediate activates or gives rise to (+) TBCA; Cofactor D:GTP:beta tubulin
Cofactor D:GTP:beta tubulin is a complex of TBCD, GTP:beta-tubulin folding intermediate
beta tubulin:GTP: Cofactor D:alpha tubulin:GTP:Cofactor E is a complex of Cofactor D:GTP:beta tubulin, Cofactor E:GTP-alpha tubulin folding
beta-tubulin:GTP:Cofactor D:alpha-tubulin:GTP:Cofactor E : Cofactor C is a complex of TBCC, beta tubulin:GTP: Cofactor D:alpha tubulin:GTP:Cofactor E
TBCC is released or formed from beta-tubulin:GTP:Cofactor D:alpha-tubulin:GTP:Cofactor E : Cofactor C
phosphate is released or formed from beta-tubulin:GTP:Cofactor D:alpha-tubulin:GTP:Cofactor E : Cofactor C
alpha-beta heterodimer is a complex of beta-tubulin:GTP:Cofactor D:alpha-tubulin:GTP:Cofactor E : Cofactor C